MNXR167312: reaction in the MetaNetX namespace

Reaction: eicosanoyl-CoA (MNXM1103962) + 1-(9Z-octadecenoyl)-sn-glycero-3-phosphate (MNXM734215) = 1-(9Z)-octadecenoyl-2-eicosanoyl-sn-glycero-3-phosphate (MNXM66676) + CoA (MNXM727276)
Mass and charge balanced.

The same reaction in each source database:
- Rhea 37451: eicosanoyl-CoA + 1-(9Z-octadecenoyl)-sn-glycero-3-phosphate = 1-(9Z)-octadecenoyl-2-eicosanoyl-sn-glycero-3-phosphate + CoA
